macrocin (cpd40785) in ModelSEED biochemistry

formula C45H76NO17, charge 1; SMILES CC[C@H]1OC(=O)C[C@@H](O)[C@H](C)[C@@H](O[C@@H]2O[C@H](C)[C@@H](O[C@H]3C[C@@](C)(O)[C@@H](O)[C@H](C)O3)[C@H]([NH+](C)C)[C@H]2O)[C@@H](CC=O)C[C@@H](C)C(=O)/C=C/C(C)=C/[C@@H]1CO[C@@H]1O[C@H](C)[C@@H](O)[C@@H](O)[C@H]1OC; InChIKey UFUYRGNJTFAODM-HQCAVAADSA-O

Synonyms: [(2R,3R,4E,6E,9R,11R,12S,13S,14R)-12-{[3,6-dideoxy-4-O-(2,6-dideoxy-3-C-methyl-alpha-L-ribo-hexopyranosyl)-3-(dimethylazaniumyl)-beta-D-glucopyranosyl]oxy}-2-ethyl-14-hydroxy-5,9,13-trimethyl-8,16-dioxo-11-(2-oxoethyl)oxacyclohexadeca-4,6-dien-3-yl]methyl 6-deoxy-2-O-methyl-beta-D-allopyranoside

ChEBI 76820

Formed in:
- S-Adenosyl-L-methionine + Demethylmacrocin <=> S-Adenosyl-homocysteine + H+ + macrocin (rxn49151)
Consumed in:
- S-Adenosyl-L-methionine + macrocin <=> S-Adenosyl-homocysteine + H+ + Tylosin (rxn49127)